SynGO synapse annotation of Fam171b
GO-CAM causal activity model. Organism: Mus musculus.
Rationale: Figure 1: Fam171b was detected in proximity labeling of synapsin using BioID. Figure 2: Cultured hippocampal neurons were infected on DIV0 with AAVs containing the candidate sgRNA and a 2x-HA-V5-Myc HiUGE donor in the corresponding open reading frame. Confocal imaging showed Fam171b co-localized with synapsin 1, but the resolution is too low to discern localization to the pre/post-synapse.. Experimental description: M&M: "Twenty-three candidate genes were selected from the Synapsin iBioID proteome that had not previously been shown to localize to presynaptic terminals. These encoded for mostly actin regulators and two proteins of unknown function (see Figure 2-source data 1). Known protein isoforms, domains, binding regions, and localization signals were carefully assessed to minimize disruptions to protein function or localization by the insertion of a tag, and genes were generally tagged as close to the stop codon as reasonable. Mouse exon sequences were retrieved from the Ensembl genome browser (http://useast.ensembl.org) (Zerbino et al., 2018), and PAM sites (NGG) in these regions were identified using the CRISPOR guide RNA selection tool (http://crispor.tefor.net) (Haeussler et al., 2016). Target sequences were chosen for each gene based on specificity, predicted efficiency, and proximity to the stop codon."
Gene products: Fam171b

Annotated activities:
1. activity of Fam171b [PMID 34269176]
   occurs in: synapse (part of hippocampal formation) [PMID 34269176]